# C1c-C5a:N1a+*-*+O5a:C1b+C1c-C1b+C1c
KEGG reaction class RC00887 (atom-type changes at the reaction centre, the different atoms and the matched atoms)

[Substrate-product pairs]
* 7,8-Diaminononanoate / 8-Amino-7-oxononanoate

[Reactions]
* S-Adenosyl-L-methionine + 8-Amino-7-oxononanoate <=> S-Adenosyl-4-methylthio-2-oxobutanoate + 7,8-Diaminononanoate (R03231)
* L-Lysine + 8-Amino-7-oxononanoate <=> L-2-Aminoadipate 6-semialdehyde + 7,8-Diaminononanoate (R10699)
* Spermidine + 8-Amino-7-oxononanoate <=> N-(3-Aminopropyl)-4-aminobutanal + 7,8-Diaminononanoate (R13517)

[Pathways]
* Biotin metabolism (rn00780)
* Metabolic pathways (rn01100)
* Biosynthesis of cofactors (rn01240)

[Orthologs]
* adenosylmethionine---8-amino-7-oxononanoate aminotransferase [EC:2.6.1.62] (K00833)
* bifunctional dethiobiotin synthetase / spermidine---8-amino-7-oxononanoate transaminase [EC:6.3.3.3 2.6.1.127] (K19562)
* lysine---8-amino-7-oxononanoate aminotransferase [EC:2.6.1.105] (K19563)
